# UDP-alpha-D-glucose:glycogenin alpha-D-glucosyltransferase
KEGG reaction R03681

[Equation]
UDP-glucose + Glycogenin <=> UDP + alpha-D-Glucosylglycogenin

[Compounds]
- UDP (C00015, C9H14N2O12P2)
- UDP-glucose (C00029, C15H24N2O17P2)
- Glycogenin (C01702)
- alpha-D-Glucosylglycogenin (C02687, C16H20N2O8R2)

[Substrate-product pairs]
- UDP / UDP-glucose (RC00005)
- Glycogenin / alpha-D-Glucosylglycogenin (RC00171)

[Enzymes]
- glycogenin glucosyltransferase (EC 2.4.1.186)

[Orthologs]
- glycogenin (GYG1, GYG2, K00750): human GYG1, GYG2; budding yeast GLG2, GLG1

[Comment]
- Glycogenin is the enzyme itself.

[Cross-references]
- RHEA: 23363
